Organism: Methylorubrum populi (strain ATCC BAA-705 / NCIMB 13946 / BJ001) (Methylobacterium populi)

Sub-pathway: AMP from IMP
Step 1 of 2: Adenylosuccinate synthetase, gene purA (Mpop_0940), UniProt B1Z962, EC 6.3.4.4
  IMP + L-aspartate + GTP = N(6)-(1,2-dicarboxyethyl)-AMP + GDP + phosphate + 2 H(+) [RHEA:15753]
  Cofactors: Mg(2+)
  Location: Cytoplasm
  Function: Plays an important role in the de novo pathway of purine nucleotide biosynthesis. Catalyzes the first committed step in the biosynthesis of AMP from IMP.
  Evidence for the pathway: by sequence model

Pathway: AMP biosynthesis via de novo pathway (purine metabolism) in Methylorubrum populi (strain ATCC BAA-705 / NCIMB 13946 / BJ001) (Methylobacterium populi).
